Organism: Pyrococcus horikoshii (strain ATCC 700860 / DSM 12428 / JCM 9974 / NBRC 100139 / OT-3)

Member: 7-cyano-7-deazaguanine synthase, gene queC (PH0085), UniProt O57836, EC 6.3.4.20
  7-carboxy-7-carbaguanine + NH4(+) + 2 ATP => 7-cyano-7-carbaguanine + 2 AMP + 2 diphosphate + 2 H(+) [RHEA:27982]
  7-carboxy-7-carbaguanine + ATP + H(+) => 7-carboxyadenylyl-7-carbaguanine + diphosphate [RHEA:85175]
  7-carboxyadenylyl-7-carbaguanine + NH4(+) => 7-amido-7-carbaguanine + AMP + 2 H(+) [RHEA:85179]
  7-amido-7-carbaguanine + ATP => 7-iminomethyladenylyl-7-carbaguanine + diphosphate [RHEA:85183]
  7-iminomethyladenylyl-7-carbaguanine => 7-cyano-7-carbaguanine + AMP + H(+) [RHEA:85187]
  Cofactors: Zn(2+)
  Evidence for the pathway: by sequence model
Member: Putative 6-carboxy-5,6,7,8-tetrahydropterin synthase, gene queD (PH1939), UniProt O59602, EC 4.1.2.50
  7,8-dihydroneopterin 3'-triphosphate + H2O => 6-carboxy-5,6,7,8-tetrahydropterin + triphosphate + acetaldehyde + 2 H(+) [RHEA:27966]
  Cofactors: Zn(2+)
  Evidence for the pathway: by similarity

Pathway: 7-cyano-7-deazaguanine biosynthesis (purine metabolism) in Pyrococcus horikoshii (strain ATCC 700860 / DSM 12428 / JCM 9974 / NBRC 100139 / OT-3).
